Regulon: Cobalamin regulon
Organism: Cupriavidus taiwanensis
Source: RegPrecise 3
Regulator type: RNA regulatory element
Size: 7 genes in 1 operons
Method: comparative genomics reconstruction; positions are relative to the first gene's start codon
Biological process: Cobalamin biosynthesis
Effector: Adenosylcobalamin
Regulator family: RF00174
Regulog: Cobalamin - Ralstonia

Regulated operons:
- btuB-btuC-btuD-btuR-cobT-cobS-cobC. Element: GACCGGCCACACGCC... at -163 (score 27). Genes: btuB (RALTA_A2446): Outer membrane vitamin B12 receptor BtuB; btuC (RALTA_A2445): Vitamin B12 ABC transporter, permease component BtuC; btuD (RALTA_A2444): Vitamin B12 ABC transporter, ATPase component BtuD; btuR (RALTA_A2443): Cob(I)alamin adenosyltransferase (EC 2.5.1.17); cobT (RALTA_A2442): Nicotinate-nucleotide--dimethylbenzimidazole phosphoribosyltransferase (EC 2.4.2.21); cobS (RALTA_A2441): Cobalamin synthase; cobC (RALTA_A2440): Alpha-ribazole-5'-phosphate phosphatase (EC 3.1.3.73).
